EC 3.5.1.11: penicillin amidase (BRENDA) (part 5 of 7)
Reaction: penicillin + H2O = a carboxylate + 6-aminopenicillanate

Massolini, G.; Temporini, C.; Calleri, E. Penicillin G acylase as chiral selector in LC and CE: exploring the origins of enantioselectivity (2008), J. Chromatogr. B Analyt. Technol. Biomed. Life Sci., 875, 20-29.
Organisms: Escherichia coli, Kluyvera cryocrescens, Priestia megaterium, Rhizobium viscosum
Protein: strain ATCC 11105 [Escherichia coli]
Substrates and products: cephalosporin G + H2O <=> 7-aminodeacetoxycephalosporanate + phenylacetic acid [Escherichia coli]; penicillin G + H2O <=> 6-aminopenicillanic acid + phenylacetic acid [Escherichia coli, Priestia megaterium, Rhizobium viscosum, Kluyvera cryocrescens]
Subunits: heterodimer (subunits: 209 amino acids (subunit a) and 557 amino acids (subunit b)) [Escherichia coli]
Names used: penicillin G acylase [Escherichia coli, Priestia megaterium, Rhizobium viscosum, Kluyvera cryocrescens]

Kafshnochi, M.; Farajnia, S.; Aboshof, R.; Babaei, H.; Aminolroayaee, M. Cloning and over-expression of penicillin G acylase in Escherichia coli BL21 (2010), Afr. J. Biotechnol., 9, 2697-2701.
Organisms: Escherichia coli
Protein: D5M8S0 (strain isolated from environmental and clinical samples)
Natural substrates and products: penicillin G + H2O -> 6-aminopenicillanic acid + phenyl acetic acid (penicillin G acylase is a type II penicillin acylase)
Cloning: PGA gene cloning isolated from environmental and clinical samples, DNA and amino acid sequence determination and analysis, subcloning in Escherichia coli strain DH5alpha, overexpression as C-terminally His-tagged protein in Escherichia coli strain BL21 under control of the T7 promoter using pGEM -T easy vector
Names used: penicillin G acylase; PGA

Tahir, A.; Aftab, M.; Mateen, B.; Jabeen, F. Hyper production of enzyme penicillin amidase by locally isolated thermotolerant Bacillus sp. MARC-0103 from rice starch in cheese whey (2009), Ann. Microbiol., 59, 777-783.
Organisms: Bacillus sp. (in: Bacteria)
Protein: strain MARC-0103, isolated from rice starch
Expression: up-regulated (enzyme expression in Bacillus sp. strain MARC-0103 is induced by phenylacetic acid)
Localisation: extracellular (high level enzyme activity)
Source tissue: optimization of medium and growth conditions for enhanced enzyme production by strain MARC-0103. Enzyme production is increased by addition of cheese whey, CaCl2, FeCl3, and Na2SO4, but not by CaCO3 and MgCl2
Subunits: x * 40000, SDS-PAGE
Molecular weight: 40000 Da (x * 40000, SDS-PAGE)
Names used: Penicillin G amidase

Adikane, H.V.; Thakar, D.M. Studies of penicillin G acylase immobilization using highly porous cellulose-based polymeric membrane (2010), Appl. Biochem. Biotechnol., 160, 1130-1145.
Organisms: Escherichia coli, Escherichia coli NCIM 2400
Natural substrates and products: penicillin G + H2O -> phenylacetic acid + 6-aminopenicillanate [Escherichia coli, Escherichia coli NCIM 2400]
Substrates and products: penicillin G + H2O -> phenylacetic acid + 6-aminopenicillanate (product: detection of product 6-aminopenicillanate by reaction with p-dimethylaminobenzaldehyde) [Escherichia coli, Escherichia coli NCIM 2400]
KM: 19.5 mM for penicillin G (pH 7.0, 40°C, free enzyme) [Escherichia coli]; 47.4 mM for penicillin G (pH 7.0, 40°C, immobilized enzyme) [Escherichia coli]
Function: physiological function (the enzyme is involved in synthesis of the anti-platelet agent and in enzymatic activation of pro-drugs in cancer therapy) [Escherichia coli]
Localisation: membrane [Escherichia coli]
Post-translational modification: proteolytic modification (processing of a single enzyme polypeptide precursor, which consists of a small alpha-subunit and a large beta-subunit, to form the heterodimer) [Escherichia coli]
Variants: penicillin G acylase immobilization using highly porous cellulose-based polymeric membrane, immobilized enzyme specific activity is 145 U/g, and a 2.4fold increase in activity compared to the free enzyme. The immobilized enzyme retains almost 50% activity after 107 days and 50 cycles of operation, method evaluation and enzyme stability, overview. Effect of different ionic molecules/compounds as ligands coupled to membrane on enzyme immobilization, best is Brilliant green [Escherichia coli]
Subunits: heterodimer (the enzyme belongs to N-terminal nucleophile hydrolases that share a common fold around the active site bearing a catalytic serine, cysteine, or threonine at the N-terminal position) [Escherichia coli]
pH optimum: 7.2 (immobilized enzyme) [Escherichia coli]
pH range: 3-10 (activity range of the immobilized enzyme, profile overview) [Escherichia coli]
Temperature optimum: 40 °C (immobilized enzyme) [Escherichia coli]
Temperature range: 20-50 °C (activity range of the free enzyme, profile overview) [Escherichia coli]; 20-60 °C (activity range of the immobilized enzyme, profile overview) [Escherichia coli]
Stability: crosslinking with glutaraldehyde fails to protect the immobilized enzyme activity in case of proline, tryptophan, and casein acid hydrolysate [Escherichia coli]
Names used: penicillin G acylase [Escherichia coli]

Martinez-Hernandez, J.L.; Mata-Gomez, M.A.; Aguilar-Gonzalez, C.N.; Ilyina, A. A process to produce penicillin G acylase by surface-adhesion fermentation using Mucor griseocyanus to obtain 6-aminopenicillanic acid by penicillin G hydrolysis (2010), Appl. Biochem. Biotechnol., 160, 2045-2053.
Organisms: Mucor griseocyanus, Mucor griseocyanus H/55.1.1
Natural substrates and products: penicillin G + H2O -> phenylacetic acid + 6-aminopenicillanate [Mucor griseocyanus, Mucor griseocyanus H/55.1.1]
Substrates and products: penicillin G + H2O -> phenylacetic acid + 6-aminopenicillanate (hydrolysis of penicillin G to obtain 6-aminopenicillanate in a batch reactor; product: detection of product 6-aminopenicillanate by reaction with p-dimethylaminobenzaldehyde) [Mucor griseocyanus, Mucor griseocyanus H/55.1.1]
KM: Michaelis-Menten kinetics [Mucor griseocyanus]; 3 mM for penicillin G (pH 8.0, 40°C) [Mucor griseocyanus]
Localisation: extracellular [Mucor griseocyanus]
Source tissue: production of extracellular and mycelia-associated maPGA with Mucor griseocyanus H/55.1.1 by surface-adhesion fermentation using Opuntia imbricata, a cactus, as a natural immobilization support, 2126.50 IU/l after 48 h and 755.33 IU/l at 60 h. The immobilized PGA shows higher activity per unit volume, better operational stability, and easier synthetic applications, method optimnization and evaluation, overview [Mucor griseocyanus]; mycelium (associated) [Mucor griseocyanus]
pH optimum: 8 (assay at) [Mucor griseocyanus]
Temperature optimum: 40 °C (assay at) [Mucor griseocyanus]
Names used: amidase [Mucor griseocyanus]; amidohydrolase [Mucor griseocyanus]; maPGA [Mucor griseocyanus]; penicillin G acylase [Mucor griseocyanus]; PGA [Mucor griseocyanus]

Senerovic, L.; Stankovic, N.; Ljubijanic, G.; Vasiljevic, B. Glycosylation and pH stability of penicillin G acylase from Providencia rettgeri produced in Pichia pastoris (2009), Arch. Biol. Sci., 61, 581-586.
Organisms: Providencia rettgeri
Natural substrates and products: penicillin G + H2O -> 6-aminopenicillanic acid + phenyl acetic acid
Function: physiological function (the enzyme catalyzes the conversion of benzylpenicillin, via hydrolysis of the acyl group in the benzylpenicillin side chain, to release phenylacetic acid and 6-aminopenicillanic acid)
Post-translational modification: glycoprotein (both subunits alpha and beta of the enzyme are N-glycosylated, while the beta-subunit also contains O-glycans , determination of the glycosylation pattern of recombinant enzyme expressed in Pichia pastoris, overview)
Subunits: heterodimer (1 * 24500, alpha-subunit, + 1 * 65000, beta-subunit, SDS-PAGE, the subunits are held together by noncovalent forces)
Molecular weight: 24500 Da (1 * 24500, alpha-subunit, + 1 * 65000, beta-subunit, SDS-PAGE, the subunits are held together by noncovalent forces); 65000 Da (1 * 24500, alpha-subunit, + 1 * 65000, beta-subunit, SDS-PAGE, the subunits are held together by noncovalent forces)
pH optimum: 6 (assay at)
Temperature optimum: 25 °C (assay at)
Cloning: expression in Providencia pastoris strain LN5.5 with secretion to the culture medium
Purification: recombinant enzyme from Providencia pastoris strain LN5.5 by ammonium sulfate fractionation, hydrophobic interaction and anion exchange chromatography
Application: industry (PAC is used in industrial synthesis of semi-synthetic antibiotics)
Names used: PAC; penicillin G acylase

Hormigo, D.; De La Mata, I.; Castillon, M.; Acebal, C.; Arroyo, M. Kinetic and microstructural characterization of immobilized penicillin acylase from Streptomyces lavendulae on Sepabeads EC-EP (2009), Biocatal. Biotransform., 27, 271-281.
Organisms: Streptomyces lavendulae
Natural substrates and products: penicillin dihydroF + H2O -> ? (substrate of immobilized enzyme); penicillin F + H2O -> ? (substrate of immobilized enzyme); penicillin K + H2O -> ? (substrate of immobilized enzyme); penicillin V + H2O -> 6-aminopenicillanic acid + phenoxyacetic acid (substrate of soluble and immobilized enzyme)
Variants: immobilization of the recombinant enzyme by covalent linking to epoxy-activated beads in homogenous distribution to avoid enzyme aggregate formation, and usage as biocatalyst. The immobilized enzyme shows altered optimal reaction conditions and enlarged substrate specificity, as well as increased thermal stability compared to the soluble enzyme, it can be recycled 30times in consecutive batch reactions, overview
pH optimum: 8 (soluble recombinant enzyme); 8.5 (immobilized recombinant enzyme)
Temperature optimum: 40 °C (soluble recombinant enzyme); 65 °C (immobilized recombinant enzyme)
pH stability: 8 (40°C, half-life of the soluble enzyme is 397 h, and for the immobilized enzyme 625 h)
Thermal stability: 40 °C (pH 8.0, half-life of the soluble enzyme is 397 h, and for the immobilized enzyme 625 h)

Pinotti, L.; Fonseca, L.; Prazeres, D.; Rodrigues, D.; Nucci, E.; Giordano, R. Recovery and partial purification of penicillin G acylase from E. coli homogenate and B. megaterium culture medium using an expanded bed adsorption column (2009), Biochem. Eng. J., 44, 111-118.
Organisms: Escherichia coli, Escherichia coli ATCC 9637, Priestia megaterium, Priestia megaterium ATCC 14945
Natural substrates and products: penicillin G + H2O -> phenylacetic acid + 6-aminopenicillanate [Escherichia coli, Priestia megaterium, Priestia megaterium ATCC 14945, Escherichia coli ATCC 9637]
Substrates and products: penicillin G + H2O -> phenylacetic acid + 6-aminopenicillanate (product: product detection by p-dimethylamine benzaldehyde) [Escherichia coli, Priestia megaterium, Priestia megaterium ATCC 14945, Escherichia coli ATCC 9637]
Localisation: extracellular [Priestia megaterium]
Subunits: heterodimer (1 * 20500 + 1 * 69000, SDS-PAGE) [Escherichia coli]; heterodimer (1 * 26900 + 1 * 59100, SDS-PAGE) [Priestia megaterium]
Molecular weight: 20500 Da (1 * 20500 + 1 * 69000, SDS-PAGE) [Escherichia coli]; 26900 Da (1 * 26900 + 1 * 59100, SDS-PAGE) [Priestia megaterium]; 59100 Da (1 * 26900 + 1 * 59100, SDS-PAGE) [Priestia megaterium]; 69000 Da (1 * 20500 + 1 * 69000, SDS-PAGE) [Escherichia coli]
pH optimum: 8 (assay at) [Escherichia coli, Priestia megaterium]
Temperature optimum: 37 °C (assay at) [Escherichia coli, Priestia megaterium]
pH stability: 4-4.8 (high inactivation at pH 4.0, but stable at pH 4.8) [Priestia megaterium]; 4.5-4.8 (high inactivation at pH 4.5, but stable at pH 4.8) [Escherichia coli]
Purification: native enzyme 12.7fold from fermentation broth by expanded bed adsorption method using a cationic resin, method comparisons show similar results for packed-bed and for expanded-bed modes, evaluation, overview [Priestia megaterium]; native enzyme 4.5-7.5fold from crude cell extract or homogenate by expanded bed adsorption method using a cationic resin, method comparisons show similar results for packed-bed and for expanded-bed modes, evaluation, overview [Escherichia coli]
Names used: penicillin G acylase [Escherichia coli, Priestia megaterium]; PGA [Escherichia coli, Priestia megaterium]

Xue, J.; Wang, A.; Zhou, C.; Shen, S. Penicillin acylase immobilization depending on macromolecular crowding and catalysis in aqueous-organic medium (2009), Bioprocess Biosyst. Eng., 32, 765-772.
Organisms: Priestia megaterium
Natural substrates and products: penicillin G + H2O -> phenylacetic acid + 6-aminopenicillanate
Substrates and products: cephalosporin G + H2O -> phenylacetic acid + 7-aminodeacetoxycephalosporanate; penicillin G + H2O -> phenylacetic acid + 6-aminopenicillanate (product: detection by reaction with p-dimethyl-aminobenzaldehyde)
Specific activity: 182 µmol/min/mg (immobilized enzyme, pH 8.0, 37°C)
Function: The enzyme catalyzes the hydrolysis of the amidic bonds of penicillin G and cephalosporin G to produce key components in the synthesis of beta-lactam antibiotics
Source tissue: commercial preparation (1000 U/ml, 10 mg/ml)
Variants: immobilization of the enzyme on mesocellular silica foams from 0.1 M phosphate buffer, pH 7.0, the immobilized enzyme activity depends on molecular crowding and applied to catalysis in non-aqueous medium, addition of dextran, method optimization, using different enzyme preparations, organic solvents and mesocellular silica foams-dextran mixtures, overview
pH optimum: 8 (assay at)
Temperature optimum: 37 °C (assay at)
Application: synthesis (penicillin acylase is one of the key pharmaceutical enzymes in the production of polysynthetic beta-lactam antibiotics)
Names used: penicillin acylase

Zhiryakova, D.; Guncheva, M.; Ivanov, I.; Stambolieva, N. Hydrolysis of phenylacetanilides catalyzed by penicillin G acylase from Alcaligenes faecalis: sensitivity of the reaction to substitution in the leaving group (2009), Catal. Commun., 11, 196-201.
Organisms: Alcaligenes faecalis
Reaction and mechanism: penicillin + H2O = a carboxylate + 6-aminopenicillanate (structural model and catalytic mechanism, and energetics of the reaction, acylation is the rate-limiting step of hydrolysis. The collapse of the tetrahedral intermediate proceeds via synchronous bond breaking and formation, and the accumulation of charge on the amidic nitrogen due to the presence of a substituent is disfavored)
Substrates and products: 2-phenyl-N-(4-sulfamoylphenyl)acetamide + H2O -> phenylacetate + 2-amino-4-sulfamoylphenol; ethyl 4-[(phenylacetyl)amino] benzoate + H2O -> phenylacetate + 4-amino-ethylbenzoate; substrate specificity with phenylacetyl p-substituted anilides, overview; N,2-diphenylacetamide + H2O -> phenylacetate + ?; N-(4-acetylphenyl)-2-phenylacetamide + H2O -> phenylacetate + 2-amino-4-acetylphenol; N-(4-bromophenyl)-2-phenylacetamide + H2O -> phenylacetate + 2-amino-4-bromophenol; N-(4-cyanophenyl)-2-phenylacetamide + H2O -> phenylacetate + 2-amino-4-cyanophenol; N-(4-methoxyphenyl)-2-phenylacetamide + H2O -> phenylacetate + 2-amino-4-methoxyphenol; N-(4-methylphenyl)-2-phenylacetamide + H2O -> phenylacetate + 2-amino-4-methylphenol; N-(4-nitrophenyl)-2-phenylacetamide + H2O -> phenylacetate + 2-amino-4-nitrophenol; N-[4-(methylsulfonyl)phenyl]-2-phenylacetamide + H2O -> phenylacetate + 2-amino-4-(methylsulfonyl)phenol
KM: kinetic results on the hydrolysis of a series of 4-substituted anilides catalyzed by penicillin G acylase from Alcaligenes faecalis; 0.095 mM for N-(4-nitrophenyl)-2-phenylacetamide (pH 7.0, 25°C); 0.121 mM for N-(4-methylphenyl)-2-phenylacetamide (pH 7.0, 25°C); 0.137 mM for N,2-diphenylacetamide (pH 7.0, 25°C); 0.147 mM for 2-phenyl-N-(4-sulfamoylphenyl)acetamide (pH 7.0, 25°C); 0.153 mM for ethyl 4-[(phenylacetyl)amino] benzoate (pH 7.0, 25°C); 0.159 mM for N-[4-(methylsulfonyl)phenyl]-2-phenylacetamide (pH 7.0, 25°C); 0.16 mM for N-(4-cyanophenyl)-2-phenylacetamide (pH 7.0, 25°C); 0.162 mM for N-(4-methoxyphenyl)-2-phenylacetamide (pH 7.0, 25°C); 0.171 mM for N-(4-bromophenyl)-2-phenylacetamide (pH 7.0, 25°C); 0.23 mM for N-(4-acetylphenyl)-2-phenylacetamide (pH 7.0, 25°C)
kcat: 15.14 s-1 for N-(4-nitrophenyl)-2-phenylacetamide (pH 7.0, 25°C); 29.49 s-1 for N-[4-(methylsulfonyl)phenyl]-2-phenylacetamide (pH 7.0, 25°C); 33.81 s-1 for N-(4-methoxyphenyl)-2-phenylacetamide (pH 7.0, 25°C); 33.84 s-1 for N-(4-cyanophenyl)-2-phenylacetamide (pH 7.0, 25°C); 35.94 s-1 for N-(4-acetylphenyl)-2-phenylacetamide (pH 7.0, 25°C); 37.93 s-1 for N-(4-methylphenyl)-2-phenylacetamide (pH 7.0, 25°C); 40.03 s-1 for 2-phenyl-N-(4-sulfamoylphenyl)acetamide (pH 7.0, 25°C); 41.05 s-1 for ethyl 4-[(phenylacetyl)amino] benzoate (pH 7.0, 25°C); 43.07 s-1 for N-(4-bromophenyl)-2-phenylacetamide (pH 7.0, 25°C); 49.17 s-1 for N,2-diphenylacetamide (pH 7.0, 25°C)
kcat/KM: 156 mM-1 s-1 for N-(4-acetylphenyl)-2-phenylacetamide (pH 7.0, 25°C); 159 mM-1 s-1 for N-(4-nitrophenyl)-2-phenylacetamide (pH 7.0, 25°C); 185 mM-1 s-1 for N-[4-(methylsulfonyl)phenyl]-2-phenylacetamide (pH 7.0, 25°C); 209 mM-1 s-1 for N-(4-methoxyphenyl)-2-phenylacetamide (pH 7.0, 25°C); 212 mM-1 s-1 for N-(4-cyanophenyl)-2-phenylacetamide (pH 7.0, 25°C); 250 mM-1 s-1 for N-(4-bromophenyl)-2-phenylacetamide (pH 7.0, 25°C); 268 mM-1 s-1 for ethyl 4-[(phenylacetyl)amino] benzoate (pH 7.0, 25°C); 272 mM-1 s-1 for 2-phenyl-N-(4-sulfamoylphenyl)acetamide (pH 7.0, 25°C); 314 mM-1 s-1 for N-(4-methylphenyl)-2-phenylacetamide (pH 7.0, 25°C); 360 mM-1 s-1 for N,2-diphenylacetamide (pH 7.0, 25°C)
pH optimum: 7 (assay at)
Temperature optimum: 25 °C (assay at)
Names used: the enzyme belongs to the N-terminal-nucleophile superfamily; penicillin G acylase; PGA

Krzeslak, J.; Braun, P.; Voulhoux, R.; Cool, R.H.; Quax, W.J. Heterologous production of Escherichia coli penicillin G acylase in Pseudomonas aeruginosa (2009), J. Biotechnol., 142, 250-258.
Organisms: Escherichia coli
Substrates and products: 6-nitro-3-phenylacetamide benzoic acid + H2O -> 3-amino-6-nitrobenzoic acid + phenylacetate
Localisation: cytosol (the mature protein, expressed from a TatProPGA hybrid, is not only found in the extracellular medium and the periplasm, but also in the cytoplasm as assessed by comparison to the reporter beta-lactamase protein); extracellular (the mature protein, expressed from a TatProPGA hybrid, is not only found in the extracellular medium and the periplasm, but also in the cytoplasm as assessed by comparison to the reporter beta-lactamase protein); periplasm (the mature protein, expressed from a TatProPGA hybrid, is not only found in the extracellular medium and the periplasm, but also in the cytoplasm as assessed by comparison to the reporter beta-lactamase protein)
Post-translational modification: proteolytic modification (the signal peptide is removed from the ppPGA during translocation into the periplasm. In the periplasm pPGA undergoes posttranslational modification that results in active PGA. Processing of the PGA is temperature-dependent)
Variants: construction of a fusion protein, consisting of Pseudomonas Sec- or Tat-specific signal peptides, the elastase propeptide and the mature penicillin G acylase, termed a TatProPGA hybrid. the mature protein, expressed from a TatProPGA hybrid, is not only found in the extracellular medium and the periplasm, but also in the cytoplasm as assessed by comparison to the reporter beta-lactamase protein
pH optimum: 7 (assay at)
Temperature optimum: 37 °C (assay at)
Cloning: expression of functional wild-type and mutant enzymes in Pseudomonas aeruginosa PAO1 and PAO1DELTAtatABC strains using the pMMB67EH shuttle vector, the mutant a TatProPGA hybrid only shows an active site, when the transformed bacterium is grown at 25°C or lower temperatures. Processing of recombinant PGA can also occur in the cytoplasm of Pseudomonas aeruginosa. The extracellular localization of the TatProPGA hybrid is not dependent on the tatABC-genes
Names used: penicillin G acylase; PGA

Shi, Y.F.; Soumillion, P.; Ueda, M. Effects of catalytic site mutations on active expression of phage fused penicillin acylase (2010), J. Biotechnol., 145, 139-142.
Organisms: Escherichia coli
Protein: strain Migula 1895, ATCC 11105
Substrates and products: 2-nitro-5-[(phenyl-acetyl)amino]benzoic acid + H2O -> ?
KM: 0.00614 mM for 2-nitro-5-[(phenyl-acetyl)amino]benzoic acid (pH 7.0, 25°C, mutant N241G); 0.0102 mM for 2-nitro-5-[(phenyl-acetyl)amino]benzoic acid (pH 7.0, 25°C, mutant N241S); 0.03 mM for 2-nitro-5-[(phenyl-acetyl)amino]benzoic acid (pH 7.0, 25°C)
kcat: 0.204 s-1 for 2-nitro-5-[(phenyl-acetyl)amino]benzoic acid (pH 7.0, 25°C, mutant N241S); 0.354 s-1 for 2-nitro-5-[(phenyl-acetyl)amino]benzoic acid (pH 7.0, 25°C, mutant N241G); 15 s-1 for 2-nitro-5-[(phenyl-acetyl)amino]benzoic acid (pH 7.0, 25°C, wild-type enzyme)
kcat/KM: 20 mM-1 s-1 for 2-nitro-5-[(phenyl-acetyl)amino]benzoic acid (pH 7.0, 25°C, mutant N241S); 57.6 mM-1 s-1 for 2-nitro-5-[(phenyl-acetyl)amino]benzoic acid (pH 7.0, 25°C, mutant N241G); 500 mM-1 s-1 for 2-nitro-5-[(phenyl-acetyl)amino]benzoic acid (pH 7.0, 25°C)
Post-translational modification: proteolytic modification (penicillin G acylase is a 86-kDa heterodimeric protein produced by intein-mediated auto-splicing of a 92-kDa precursor)
Variants: directed evolution of penicillin acylase using phage display technology for extending its specificity. Fusion of the penicillin acylase to fd phage coat protein III and used pIII secretion signal sequence instead of penicillin acylase, which couples gene and enzyme on phage particle and can is useful for directed evolution of penicillin acylase. Penicillin acylase is functionally displayed on phage surface. Determination by site-directed mutagenesis of the effect of Ser B1 and Asn B241 variants on post-translational maturation of phage fused penicillin acylase, overview; N241G (site-directed mutagensis of subunit B residue, leads to reduced activity compared to the wild-type enzyme); N241S (site-directed mutagensis of subunit B residue, leads to reduced activity compared to the wild-type enzyme)
Subunits: heterodimer (1 * 23000 + 1 * 62000, alphabeta, SDS-PAGE); penicillin G acylase is a 86-kDa heterodimeric protein produced by intein-mediated auto-splicing of a 92-kDa precursor
Molecular weight: 23000 Da (1 * 23000 + 1 * 62000, alphabeta, SDS-PAGE); 62000 Da (1 * 23000 + 1 * 62000, alphabeta, SDS-PAGE)
pH optimum: 7 (assay at)
Temperature optimum: 25 °C (assay at)
Cloning: expression in a phage display in Escherichia coli strain TG1
Application: synthesis (the enzyme might be useful in the preparation of a wide range of semi-synthetic beta-lactam antibiotics from acyl side-chain precursors and beta-lactam nucleus)
Names used: penicillin acylase; penicillin G acylase

Pchelintsev, N.; Youshko, M.; Švedas, V. Quantitative characteristic of the catalytic properties and microstructure of cross-linked enzyme aggregates of penicillin acylase (2009), J. Mol. Catal. B, 56, 202-207.
Organisms: Escherichia coli
Substrates and products: 5-nitro-3-[(phenylacetyl)amino]benzoic acid + H2O -> phenylacetate + 3-amino-5-nitro-benzoic acid; penicillin G + H2O -> 6-aminopenicillanic acid + phenyl acetic acid
Inhibitors (-): PMSF (irreversible, used for active site titrations of the cross-linked enzyme aggregates)
KM: 0.07 mM for 5-nitro-3-[(phenylacetyl)amino]benzoic acid (pH 7.5, 25°C, native enzyme); 0.14 mM for 5-nitro-3-[(phenylacetyl)amino]benzoic acid (pH 7.5, 25°C, fresh immobilized cross-linked enzyme aggregates); 0.23 mM for 5-nitro-3-[(phenylacetyl)amino]benzoic acid (pH 7.5, 25°C, mature immobilized cross-linked enzyme aggregates)
kcat: 0.9 s-1 for 5-nitro-3-[(phenylacetyl)amino]benzoic acid (pH 7.5, 25°C, fresh immobilized cross-linked enzyme aggregates); 1 s-1 for 5-nitro-3-[(phenylacetyl)amino]benzoic acid (pH 7.5, 25°C, mature immobilized cross-linked enzyme aggregates); 1.2 s-1 for 5-nitro-3-[(phenylacetyl)amino]benzoic acid (pH 7.5, 25°C, native enzyme)
Variants: immobilization of the enzyme, quantitative characteristic of the catalytic properties and microstructure of cross-linked enzyme aggregates of penicillin acylase under different conditions by confocal fluorescent microscopy, overview. Comparison of fresh aggregates and mature aggregates. The aggregate size might regulate the extent of covalent modification of the enzyme and thereby influence the catalytic properties of cross-linked enzyme aggregates
pH optimum: 7-7.5 (assay at)
Temperature optimum: 25 °C (assay at)

Kumar, A.; Pundle, A. Effect of organic solvents on cell-bound penicillin V acylase activity of Erwinia aroideae (DSMZ 30186): A permeabilization effect (2009), J. Mol. Catal. B, 57, 67-71.
Organisms: Pectobacterium aroidearum
Protein: DSMZ 30186
Activators (+): chloroform (cell-bound PVA activity shows an eightfold increase upon treatment with chloroform at 0.005 ml/mg dry biomass for 10 min upon permeabilization); Dichloromethane (enhances the enzyme activity up to 2fold upon permeabilization); diethyl ether (cell-bound PVA activity shows an eightfold increase upon treatment with diethylether at 0.010 ml/mg dry biomass for 45 min upon permeabilization); ethyl acetate (enhances the enzyme activity up to 4fold upon permeabilization); hexane (enhances the enzyme activity up to 2fold upon permeabilization); Toluene (enhances the enzyme activity up to 6fold upon permeabilization)
Inhibitors (-): acetone (upon permeabilization); Pyridine (upon permeabilization)
Localisation: intracellular
Names used: penicillin V acylase; PVA

Kumar, A.; Gowda, N.; Gaikwad, S.; Pundle, A. Rhodotorula aurantiaca penicillin V acylase: active site characterization and fluorometric studies (2009), J. Photochem. Photobiol. B, 97, 109-116.
Organisms: Buckleyzyma aurantiaca
Protein: NCIM 3425
Natural substrates and products: penicillin V + H2O -> phenoxyacetate + 6-aminopenicillinate
Substrates and products: penicillin V + H2O -> phenoxyacetate + 6-aminopenicillinate (involvement of serine and tryptophan in the enzyme activity)
Inhibitors (-): N-bromosuccinimide; Phenylmethylsulfonylfluoride
Ki: inhibition kinetics, effects of tryptophan and serine modifications by phenylmethylsulfonylfluoride and N-bromosuccinimide, fluorometric studies, overview
Subunits: penicillin acylases share a common structural fold and possess a catalytic serine or cysteine or threonine residue at the N-terminal end
Application: synthesis (PVA is a pharmaceutically important enzyme to produce 6-aminopenicillanic acid)
Names used: PVA is a member of the N-terminal nucleophile, Ntn, hydrolase superfamily; penicillin V acylase; PVA

Wilson, L.; Illanes, A.; Soler, L.; Henri­quez, M. Effect of the degree of cross-linking on the properties of different CLEAs of penicillin acylase (2009), Process Biochem., 44, 322-326.
Organisms: Escherichia coli
Natural substrates and products: penicillin acylase is able to both hydrolyze and synthesize beta-lactam antibiotics
Variants: effect of the degree of cross-linking on the properties of different cross-linked enzyme aggregates, CLEAs, of penicillin acylase, overview
Application: synthesis (cross-linked enzyme aggregates are useful in the biocatalysis in reactions of organic synthesis, e.g. of cephalexin. Optimization of cross-linking and agent with best results from glutaraldehyde in a 0.15 ratio with enzyme giving 87% conversion and 5.4 mM cephalexin/g cross-linked enzyme aggregates, 90% of the cross-linked enzyme aggregates enzyme is active after 170 h under operating conditions, overview)

Yuryev, R.; Kasche, V.; Ignatova, Z.; Galunsky, B. Improved A. faecalis penicillin amidase mutant retains the thermodynamic and pH stability of the wild type enzyme (2010), Protein J., 29, 181-187.
Organisms: Alcaligenes faecalis
Natural substrates and products: penicillin G + H2O -> phenylacetic acid + 6-aminopenicillanate
Substrates and products: penicillin G + H2O -> phenylacetic acid + 6-aminopenicillanate (product: product detection by reaction with substrate 6-nitro-3-(phenylacetamido)benzoic acid)
Specific activity: 80 µmol/min/mg (wild-type enzyme, pH 7.5, 25°C); 140 µmol/min/mg (T206G/S213G mutant enzyme, pH 7.5, 25°C)
Variants: T206G/S213G (construction of a mutant with extended C-terminus of the A-chain comprising parts of the connecting linker peptide showing almost 2fold increased activity and 3fold higher specificity compared to the wild-type enzyme, overview)
pH optimum: 7.5 (assay at)
Temperature optimum: 25 °C (assay at)
pH stability: 3.9-10.7 (pH-stability studies of recombinant wild-type and mutant enzymes, inactivation above pH 10.7 and below pH 3.9, overview)
Thermal stability: 15-95 °C (temperature-induced unfolding studies of recombinant wild-type and mutant enzymes, kinetics, overview)
Cloning: expression of wild-type and mutant enzymes in Escherichia coli BL21(DE3)
Purification: recombinant wild-type and mutant enzymes from Escherichia coli BL21(DE3) to homogeneity
Application: synthesis (penicillin amidase from Alacaligenes faecalis is an attractive biocatalyst for hydrolysis of penicillin G for production of 6-aminopenicillanic acid, which is used in the synthesis of semi-synthetic beta-lactam antibiotics)
Names used: penicillin amidase (belongs to the family of N-terminal nucleophile hydrolases acting on carbon nitrogen bonds in linear amides)

Cecchini, D.A.; Pavesi, R.; Sanna, S.; Daly, S.; Xaiz, R.; Pregnolato, M.; Terreni, M. Efficient biocatalyst for large-scale synthesis of cephalosporins, obtained by combining immobilization and site-directed mutagenesis of penicillin acylase (2012), Appl. Microbiol. Biotechnol., 95, 1491-1500.
Organisms: Escherichia coli
Protein: pac (P06875)
Substrates and products: 6-nitro-3-(phenylacetamido)benzoic acid + H2O -> ?; 7-amino-3-propenyl-cephalosporanic acid + 4-hydroxy-D-phenylglycine methyl ester -> cefprozil + ?; D-phenylglycine amide + 7-aminodeacetoxycephalosporanic acid -> cephalexin + ?; D-phenylglycine amide + 7-aminodesacetoxymethyl-3-chlorocephalosporanic acid -> cephaclor + ?; D-phenylglycine methyl ester + 7-aminodeacetoxycephalosporanic acid -> cephalexin + ?; D-phenylglycine methyl ester + 7-aminodesacetoxymethyl-3-chlorocephalosporanic acid -> cephaclor + ?; penicillin G + H2O -> phenyl acetic acid + 6-aminopenicillanate
Specific activity: 0.7 µmol/min/mg (substrate penicillin G, betaF24A/alphaF146Y mutant protein, pH 8.0, 37°C); 3-8 µmol/min/mg (substrate penicillin G, wild type protein, pH 8.0, 37°C); 11 µmol/min/mg (substrate penicillin G, betaF24A mutant protein, pH 8.0, 37°C)
Variants: alphaF146Y (bad catalyst for synthesis); betaF24A (reduced hydrolytic activity towards amides of phenylglycine); betaF24A/alphaF146Y (very low amidase activity); betaF24T (used as negative control because of the negative effect on synthetic and hydrolytic activities); betaF24T/alphaF146Y (used as negative control because of the negative effect on synthetic and hydrolytic activities)
pH stability: 10 (stable: 2 h at 20°C or 4°C, mutant betaF24A and mutant betaF24A/alphaF146Y: more than 80% activity after 2 h at 4°C, less than 10% activity after 2 h at 20°C)
Purification: ion exchange chromatography (Q-Sepharose)
Names used: penicillin acylase

Blum, J.K.; Deaguero, A.L.; Perez, C.V.; Bommarius, A.S. Ampicillin synthesis using a two-enzyme cascade with both alpha-amino ester hydrolase and penicillin G acylase (2010), ChemCatChem, 2, 987-991.
Organisms: Escherichia coli
Substrates and products: penicillin G + H2O -> 6-aminopenicillanate + phenylacetic acid
Inhibitors (-): phenylacetic acid
Ki: 0.07 mM for phenylacetic acid (pH not specified in the publication, temperature not specified in the publication)
Purification: commercial preparation, Eupergit-immobilized
Names used: penicillin G acylase

Rathinaswamy, P.; Gaikwad, S.M.; Suresh, C.G.; Prabhune, A.A.; Brannigan, J.A.; Dodson, G.G.; Pundle, A.V. Purification and characterization of YxeI, a penicillin acylase from Bacillus subtilis (2012), Int. J. Biol. Macromol., 50, 25-30.
Organisms: Bacillus subtilis
Protein: yxeI (Q2HPP6) (yxeI (Q2HPP6): gene yxeI)
Substrates and products: 2-nitro-5-(phenoxyacetamido)-benzoic acid + H2O -> ?; 2-nitro-5-(phenoxyacetamido)-benzoic acid + H2O -> 5-amino-2-nitrobenzoic acid + phenoxyacetate; substrate specificity, overview. No activity with ampicillin, amoxicillin, or cephalosporin. Penicillin G is a poor substrate; penicillin V + H2O -> 6-aminopenicillanic acid + phenoxyacetic acid (penicillin G: negligible activity, ampicillin or amoxicillin: no activity); penicillin V + H2O -> phenoxyacetate + 6-aminopenicillinate
Inhibitors (-): cephalosporin C (65% inhibition; 65% inhibition at 1 mM); cephalosporin G (79% inhibition; 79% inhibition at 1 mM); deoxycholic acid (slight inhibition); glycodeoxycholic acid (slight inhibition); poor inhibition by Fe2+, Mn2+, and Co2+; Ni2+ (slight inhibition); phenoxyacetic acid (slight inhibition); taurodeoxycholic acid (slight inhibition); Zn2+ (slight inhibition)
KM: MichaelisMenten kinetics; 0.63 mM for 2-nitro-5-(phenoxyacetamido)-benzoic acid (pH 6.6, 40°C); 40 mM for Penicillin V (pH 6.6, 40°C)
Specific activity: 4.8 µmol/min/mg (substrate penicillin V, pH 6.6, 40°C)
Function: evolution (the enzyme belongs to the N-terminal nucleophile (Ntn) hydrolase superfamily of proteins, which is characterized by a distinct alphabetabetaalpha fold (Ntn fold). Based on their substrate specificity, they are classified into penicillin V acylases (PVA), penicillin G acylases (PGA) and ampicillin acylases, which preferentially cleave penicillin V (PenV), penicillin G (PenG) and ampicillin, respectively)
Variants: C1A (no activity, catalytic residue); C1S (no activity, catalytic residue)
Subunits: homotetramer (4 * 37008, MALDI, gel filtration); homotetramer (4 * 37008, mass spectrometry)
Molecular weight: 37008 Da (4 * 37008, MALDI, gel filtration); 37008 Da (4 * 37008, mass spectrometry); 148000 Da (gel filtration)
pH optimum: 6.6 (assay at); 6.6-7.4
pH range: 4-10 (activity range); 5.5-9
Temperature optimum: 40 °C (assay at)
Temperature range: 30-70 °C
pI: 5.3 (isoelectric focusing)
pH stability: 5 (purified recombinant enzyme, 4 h at room temperature, over 50% activity remaning); 5-12 (10 min at 40°C, more than 50% of the activity is retained); 6-8 (purified recombinant enzyme, 4 h at room temperature, completely stable at); 10 (purified recombinant enzyme, 4 h at room temperature, over 50% activity remaning)
Thermal stability: 40 °C (after 4 h at 40°C 80% residual activity, after 4 h at 50°C 40% residual activity, after 4 h at 55°C 20% residual activity, at 60°C rapidly inactivated); 50 °C (purified recombinant enzyme, pH 6.6, 15 min, completely stable up to); 55 °C (purified recombinant enzyme, pH 6.6, 15 min, 80% activity remaining); 60 °C (purified recombinant enzyme, pH 6.6, 15 min, inactivation)
Cloning: gene yxeI, DNA and amino acid sequence determination and analysis, sequence comparisons, recombinant expression in Escherichia coli strain BL21(DE3)
Purification: hydrophobic interaction chromatography; recombinant enzyme from Escherichia coli strain BL21(DE3) by hydrophobic interaction chrmatography and ultrafiltration
Names used: penicillin acylase; penicillin V acylase; YxeI